Bacillus subtilis 168: enzymatic reactions outside pathways, EC 4.1

Source: BsubCyc

Reactions:
- (5R)-5,6-dihydro-5-(thymidin-7-yl)thymidine (in DNA) + 2 H+ <=> thymidylyl-(3'-5')-thymidylate (in DNA) (EC 4.1.99.14; RXN-11051)
   enzyme: spore photoproduct (thymine dimer) lyase, encoded by splB (BSU13930)
- β-D-fructofuranose 1-phosphate <=> dihydroxyacetone phosphate + D-glyceraldehyde (EC 4.1.2.13; RXN-8631)
   enzyme: fructose-1,6-bisphosphate aldolase, encoded by fbaA (BSU37120)
- 7,8-dihydromonapterin <=> glycolaldehyde + 6-hydroxymethyl-7,8-dihydropterin (EC 4.1.2.25; RXN-10857)
   enzyme: dihydroneopterin aldolase, encoded by folB (BSU00780)
- H+ + ferulate <=> 4-vinylguaiacol + CO2 (EC 4.1.1; RXN-801)
   enzyme: ferulate decarboxylase, encoded by padC (BSU34400); evidence: experimental, PMID 9546183
- uroporphyrinogen-I + 4 H+ <=> coproporphyrinogen I + 4 CO2 (EC 4.1.1.37; RXN-10642)
   enzyme: uroporphyrinogen III decarboxylase, encoded by hemE (BSU10120)
- H+ + 3-octaprenyl-4-hydroxybenzoate <=> 2-octaprenylphenol + CO2 (EC 4.1.1.98; 3-OCTAPRENYL-4-OHBENZOATE-DECARBOX-RXN)
   enzyme: putative 3-polyprenyl-4-hydroxybenzoate decarboxylase, encoded by ubiX (BSU03630), ubiD (BSU03640)
- (S)-3-hydroxy-3-methylglutaryl-CoA <=> acetoacetate + acetyl-CoA (EC 4.1.3.4; HYDROXYMETHYLGLUTARYL-COA-LYASE-RXN)
   enzyme: putative hydroxymethylglutaryl-CoA lyase, encoded by yngG (BSU18230)
- H+ + 4-coumarate <=> 4-vinylphenol + CO2 (EC 4.1.1; RXN-802)
   enzyme: 4-coumarate decarboxylase, encoded by padC (BSU34400); evidence: experimental, PMID 9546183
- a DNA containing a cyclobutane pyrimidine dimer <=> two adjacent pyrimidine nucleosides in DNA (EC 4.1.99.3; DEOXYRIBODIPYRIMIDINE-PHOTOLYASE-RXN)
   enzyme: excinuclease ABC (subunit C), encoded by uvrC (BSU28490)
